Text mining of the figure suggests these Homo sapiens genes: HSP90AA1, HSP90B1, TRAP1, HSP90AB1, CHUK, IKBKB, IKBKG, IKBKE, TBK1, RELA, SYT1, GORASP1, WNK1

Caption: Diagram of HSP90/NF-κB pathway of NSCs survival from oxidative stress. The cell death inducing oxidative stress triggers HSP90 to activate IKK/IκB/p65 pathway and damage NSCs to apoptosis and death. The inhibition on HSP90 from neural oxidative induction will block the NF-κB/p65 signalling activation and rescue the NSCs from oxidative damage.
Paper: Inhibition of HSP90 Promotes Neural Stem Cell Survival from Oxidative Stress through Attenuating NF-κB/p65 Activation. Qian Liu, et al. Oxid Med Cell Longev. 2016;2016:3507290. PMC5080492, F7
Pathway figure: Diagram of HSP90/NFKB pathway of NSCs survival from oxidative stress
